nitrilotriacetate degradation (MetaCyc pathway; reactions matched in BKMS-react)

1. nitrilotriacetate + FMNH2 + H+ + O2 = iminodiacetate + glyoxylate + FMN + H2O
   enzyme: nitrilotriacetate monooxygenase (EC 1.14.14.10); ethylenediaminetetraacetate monooxygenase (EC 1.14.14.33)
   note: natural substrates
   ids: MetaCyc RXN-9508; BRENDA BR50001
2. iminodiacetate + H2O + oxidized electron carrier = glycine + glyoxylate + reduced two electron carrier
   enzyme: no enzyme assigned
   note: natural substrates, generic
   ids: MetaCyc RXN-9710
Gene names in square brackets are Swiss-Prot proteins with that EC number.